One subsystem of OptFlux repository model iFF708, a genome-scale metabolic model of an organism that the file does not name: 16 reactions.

1. ThiC protein
   5-amino-1-(5-phospho-D-ribosyl)imidazole => 4-amino-5-hydroxymethyl-2-methylpyrimidine  (cytosol)

2. Thiamine biosynthesis protein THI22
   ATP + 4-amino-5-hydroxymethyl-2-methylpyrimidine => ADP + 4-amino-2-methyl-5-phosphomethylpyrimidine  (cytosol)

3. Phosphomethylpyrimidine kinase THI20
   ATP + 4-amino-2-methyl-5-phosphomethylpyrimidine => ADP + 4-amino-2-methyl-5-diphosphomethylpyrimidine  (cytosol)

4. Thiamine-phosphate pyrophosphorylase
   4-methyl-5-(2-phosphoethyl)-thiazole + 4-amino-2-methyl-5-diphosphomethylpyrimidine => thiamin monophosphate + diphosphate  (cytosol)

5. (DL)-glycerol-3-phosphatase 2
   thiamin monophosphate => thiamin + phosphate  (cytosol)

6. Thiamine pyrophosphokinase
   ATP + thiamin => thiamin diphosphate + AMP  (cytosol)

7. Thiamin phosphate kinase
   thiamin monophosphate + ATP <=> ADP + thiamin diphosphate  (cytosol)

8. Thiamine pyrophosphokinase
   thiamin diphosphate + ATP => thiamin triphosphate + ADP  (cytosol)

9. Phosphomethylpyrimidine kinase THI21
   ATP + 4-amino-5-hydroxymethyl-2-methylpyrimidine => ADP + 4-amino-2-methyl-5-phosphomethylpyrimidine  (cytosol)

10. Phosphomethylpyrimidine kinase THI20
   ATP + 4-amino-5-hydroxymethyl-2-methylpyrimidine => ADP + 4-amino-2-methyl-5-phosphomethylpyrimidine  (cytosol)

11. Hypothetical enzyme
   D-glyceraldehyde 3-phosphate + pyruvate => 1-deoxy-D-threo-2-pentulose + phosphate  (cytosol)

12. ThiF protein
   1-deoxy-D-threo-2-pentulose + L-tyrosine + L-cysteine => p-methylolphenol + 5-(2-hydroxyethyl)-4-methylthiazole + CO2  (cytosol)

13. Hydroxyethylthiazole kinase
   ATP + 5-(2-hydroxyethyl)-4-methylthiazole => ADP + 4-methyl-5-(2-phosphoethyl)-thiazole  (cytosol)

14. ThiE protein
   1-deoxy-D-threo-2-pentulose + L-tyrosine + L-cysteine => p-methylolphenol + 5-(2-hydroxyethyl)-4-methylthiazole + CO2  (cytosol)

15. ThiG protein
   1-deoxy-D-threo-2-pentulose + L-tyrosine + L-cysteine => p-methylolphenol + 5-(2-hydroxyethyl)-4-methylthiazole + CO2  (cytosol)

16. ThiH protein
   1-deoxy-D-threo-2-pentulose + L-tyrosine + L-cysteine => p-methylolphenol + 5-(2-hydroxyethyl)-4-methylthiazole + CO2  (cytosol)

Subsystem: Thiamine (vitamin B1) metabolism